phenothiazine
Mus musculus, Comparative Toxicogenomics Database, MeSH C031637

Interactions in context:
- phenothiazine binds to and results in increased activity of NR1I2 protein (PMID 33049310)
- phenothiazine binds to and results in increased activity of PPARG protein (PMID 33049310)

Effects on cell and tissue processes:
- phenothiazine inhibits the reaction [Nicotine results in increased positive regulation of locomotion involved in locomotory behavior] (PMID 31945395)
- phenothiazine inhibits the reaction [Nicotine results in increased swimming behavior] (PMID 31945395)
